Compound: Desflurane
KEGG compound C07519

Properties
- Formula: C3H2F6O
- Exact mass: 168.001
- Mol weight: 168.0378

Comment
- Same as: D00546

Cross-references
- CAS: 57041-67-5
- PubChem: 9722
- ChEBI: 4445
- NIKKAJI: J444.212A
